RHEA:23440: 4-chlorobenzoate dehalogenase

Enzyme classification: EC 3.8.1.6, 4-chlorobenzoate dehalogenase
Equation: 4-chlorobenzoate + H2O = 4-hydroxybenzoate + chloride + H(+)
Left side:
- 4-chlorobenzoate: CHEBI:17861; formula C7H4ClO2, charge -1; SMILES O=C([O-])c1ccc(Cl)cc1
- H2O [water]: CHEBI:15377; formula H2O, charge 0; SMILES O
Right side:
- 4-hydroxybenzoate: CHEBI:17879; formula C7H5O3, charge -1; SMILES O=C([O-])c1ccc(O)cc1
- chloride: CHEBI:17996; formula Cl, charge -1; SMILES [Cl-]
- H(+) [hydron]: CHEBI:15378; formula H, charge 1; SMILES [H+]
Reaction SMILES (left to right): O=C([O-])C1=CC=C(Cl)C=C1.[H]O[H]>>O=C([O-])C1=CC=C(O)C=C1.[Cl-].[H+]
Status: approved, chemically balanced.
Gene Ontology function: GO:0047576 4-chlorobenzoate dehalogenase activity
Comment: This entry has been replaced by RHEA:14853
